# ACVR2B
Organism: Homo sapiens

Complexes listed under this subunit:
1. ACVR2B x2 [PDB; PDB:5nhr]
2. INHBA, ACVR1B, ACVR2B [PDB; PDB:7oly]
3. BMP2 x2, BMPR1A, ACVR2B [PDB; PDB:2h62]
4. DLK1 x2, ACVR2B x2 [PDB, hu.MAP2; PDB:9d20]
5. ACVR2A, ACVR1B, ACVR2B, ACVR1C [Guide2Pharma]
6. ACVRL1 x12, ACVR2B x12, GDF2 x12 [PDB; PDB:4fao]
7. ACVRL1, ACVR2B [ICELLNET; PMID 17878607, 22710174, 27481709]
8. NODAL_receptor_IbIIb_TDGF1: CRIPTO, ACVR1B, ACVR2B [CellPhoneDB]
9. NODAL_receptor_IcIIb_TDGF1: CRIPTO, ACVR2B, ACVR1C [CellPhoneDB]
10. BMPR1B, ACVR2A, BMPR1A, ACVRL1, ACVR1, ACVR2B, BMPR2 [Guide2Pharma]
11. NODAL_receptor_IbIIb_CFC1: CFC1, ACVR1B, ACVR2B [CellChatDB, CellPhoneDB]
12. NODAL_receptor_IcIIb_CFC1: CFC1, ACVR2B, ACVR1C [CellChatDB, CellPhoneDB]
13. BMPR1B, ACVR2A, BMPR1A, ACVR1B, TGFBR1, ACVR2B, BMPR2, ACVR1C [Guide2Pharma]
14. ACVR_1A2B_receptor: ACVR1, ACVR2B [CellChatDB, CellPhoneDB, Cellinker, ICELLNET, KEGG-MEDICUS; PMID 27481709]
15. BMR1A_AVR2B: BMPR1A, ACVR2B [CellChatDB, CellPhoneDB, Cellinker, ICELLNET, KEGG-MEDICUS; PMID 18436533, 27481709]
16. BMR1B_AVR2B: BMPR1B, ACVR2B [CellChatDB, CellPhoneDB, Cellinker, ICELLNET, KEGG-MEDICUS; PMID 18436533, 27481709]
17. TGFR_AVR2B: TGFBR1, ACVR2B [CellChatDB, CellPhoneDB, Cellinker, ICELLNET, KEGG-MEDICUS; PMID 12414726, 29409020, 16845371]
18. ACVR_1C2B_receptor: ACVR2B, ACVR1C [CellChatDB, CellPhoneDB, Cellinker, ICELLNET, KEGG-MEDICUS; PMID 8622651, 22710174, 27481709, 17878607, 8721982]
19. ACVR_1B2B_receptor: ACVR1B, ACVR2B [CellChatDB, CellPhoneDB, Cellinker, ICELLNET, KEGG-MEDICUS, hu.MAP3; PMID 8622651, 22710174, 29409020, 27481709, 31416681, 17878607, 8721982]